Relations of Homo sapiens PRH1 in PhosphoSitePlus, through Pathway Commons

PRH1 has its phosphorylation controlled by MAP4K2 [PMID 10684652, 10858503, 11042132, 15693058].